One subsystem of OptFlux repository model iCyh755, a genome-scale metabolic model of an organism that the file does not name: 1 reaction and 1 gene.
The model file names no subsystems; reactions are grouped by the subsystem or pathway that their identifiers have in BiGG, VMH, KEGG or MetaCyc, so a group may be only a fragment of its pathway.

- ATP + CoA + Propionate => PPi + AMP + Propionyl-CoA in the cytosol. Propanoate:CoA ligase (AMP-forming) (EC 6.2.1.1), encoded by Cyan8802_2604.

Subsystem: beta-alanine biosynthesis II